Pathway: peptidoglycan degradation
Organism: Escherichia coli O157:H7

Class: Cell wall degradation

Member: Murein peptide amidase A, gene mpaA (Z2448), UniProt P0ACV7, EC 3.4.17.-
  L-alanyl-gamma-D-glutamyl-meso-2,6-diaminopimelate + H2O = L-alanyl-D-glutamate + meso-2,6-diaminopimelate [RHEA:28398]
  Cofactors: Zn(2+)
  Location: Cytoplasm
  Evidence for the pathway: by sequence model
